Pathway: L-lysine biosynthesis via DAP pathway
Organism: Escherichia coli O8 (strain IAI1)

Class: Amino-acid biosynthesis

Sub-pathway: (S)-tetrahydrodipicolinate from L-aspartate
Step 3 of 4: 4-hydroxy-tetrahydrodipicolinate synthase, gene dapA (ECIAI1_2529), UniProt B7M7I1, EC 4.3.3.7
  L-aspartate 4-semialdehyde + pyruvate = (2S,4S)-4-hydroxy-2,3,4,5-tetrahydrodipicolinate + H2O + H(+) [RHEA:34171]
  Location: Cytoplasm
  Evidence for the pathway: by sequence model
Step 4 of 4: 4-hydroxy-tetrahydrodipicolinate reductase, gene dapB (ECIAI1_0032), UniProt B7M0C7, EC 1.17.1.8
  (S)-2,3,4,5-tetrahydrodipicolinate + NAD(+) + H2O = (2S,4S)-4-hydroxy-2,3,4,5-tetrahydrodipicolinate + NADH + H(+) [RHEA:35323]
  (S)-2,3,4,5-tetrahydrodipicolinate + NADP(+) + H2O = (2S,4S)-4-hydroxy-2,3,4,5-tetrahydrodipicolinate + NADPH + H(+) [RHEA:35331]
  Location: Cytoplasm
  Function: Catalyzes the conversion of 4-hydroxy-tetrahydrodipicolinate (HTPA) to tetrahydrodipicolinate.
  Evidence for the pathway: by sequence model

Sub-pathway: LL-2,6-diaminopimelate from (S)-tetrahydrodipicolinate (succinylase route)
Step 1 of 3: 2,3,4,5-tetrahydropyridine-2,6-dicarboxylate N-succinyltransferase, gene dapD (ECIAI1_0163), UniProt B7M1A5, EC 2.3.1.117
  (S)-2,3,4,5-tetrahydrodipicolinate + succinyl-CoA + H2O = (S)-2-succinylamino-6-oxoheptanedioate + CoA [RHEA:17325]
  Location: Cytoplasm
  Evidence for the pathway: by sequence model
Step 3 of 3: Succinyl-diaminopimelate desuccinylase, gene dapE (ECIAI1_2520), UniProt B7M7H2, EC 3.5.1.18
  N-succinyl-(2S,6S)-2,6-diaminopimelate + H2O = (2S,6S)-2,6-diaminopimelate + succinate [RHEA:22608]
  Cofactors: Zn(2+), Co(2+)
  Function: Catalyzes the hydrolysis of N-succinyl-L,L-diaminopimelic acid (SDAP), forming succinate and LL-2,6-diaminopimelate (DAP), an intermediate involved in the bacterial biosynthesis of lysine and meso-diaminopimelic acid, an essential component of bacterial cell walls.
  Evidence for the pathway: by sequence model

Sub-pathway: DL-2,6-diaminopimelate from LL-2,6-diaminopimelate
Step 1 of 1: Diaminopimelate epimerase, gene dapF (ECIAI1_4000), UniProt B7M611, EC 5.1.1.7
  (2S,6S)-2,6-diaminopimelate = meso-2,6-diaminopimelate [RHEA:15393]
  Location: Cytoplasm
  Evidence for the pathway: by sequence model
